Relations of Homo sapiens ECI1 in HumanCyc, through Pathway Commons
These relations were computed from reaction records, so a cited paper may support only one of the underlying steps.

ECI1 catalyses a step that precedes the step catalysed by ECH1 [PMID 7775433, 10407780]; HSD17B4 [PMID 7775433, 8902629, 9089413, 11356164].
ECI1 controls consumption of trans-3-enoyl-CoA.
ECI1 controls production of (3E,5Z)-dienoyl-CoA(4-).